# EGFR

Organism: Rattus norvegicus
Source: iPTMnet
Note: the organism is that of the substrates

Substrates (phosphorylation sites) (1):
- Ceacam1 (CEA cell adhesion molecule 1): Y488 (UniProt); PMID 15467833
